MNXR120848: aurachin C monooxygenase/isomerase

Reaction: NAD(P) (MNXM137) + 4-hydroxy-2-methyl-3-oxo-4-[(2E,6E)-farnesyl]-3,4-dihydroquinoline 1-oxide (MNXM162275) + H2O (WATER) = NAD(P)H (MNXM162231) + aurachin C (MNXM43006) + O2 (MNXM735438)
Not balanced or not checked.
Compounds:
- NAD(P) (MNXM137; metacycM:NAD-P-OR-NOP), C21H25N7O14P2*, charge -1, SMILES [*]O[C@@H]1[C@H](O)[C@@H](COP(=O)([O-])OP(=O)([O-])OC[C@H]2O[C@@H]([N+]3=CC=CC(C(N)=O)=C3)[C@H](O)[C@@H]2O)O[C@H]1N1C=NC2=C(N)N=CN=C21
- 4-hydroxy-2-methyl-3-oxo-4-[(2E,6E)-farnesyl]-3,4-dihydroquinoline 1-oxide (MNXM162275; chebi:90785), C25H33NO3, charge 0, SMILES CC(C)=CCC/C(C)=C/CC/C(C)=C/CC1(O)C(=O)C(C)=[N+]([O-])C2=C1C=CC=C2
- H2O (WATER; mnx:WATER), H2O, charge 0, SMILES [H]O[H]
- NAD(P)H (MNXM162231; metacycM:NADH-P-OR-NOP), C21H26N7O14P2*, charge -2, SMILES [*]O[C@@H]1[C@H](O)[C@@H](COP(=O)([O-])OP(=O)([O-])OC[C@H]2O[C@@H](N3C=CCC(C(N)=O)=C3)[C@H](O)[C@@H]2O)O[C@H]1N1C=NC2=C1N=CN=C2N
- aurachin C (MNXM43006; chebi:90888), C25H33NO2, charge 0, SMILES CC(C)=CCC/C(C)=C/CC/C(C)=C/CC1=C(C)N(O)C2=C(C=CC=C2)C1=O
- O2 (MNXM735438; chebi:15379), O2, charge 0, SMILES O=O
EC numbers: 1.14.13.222 (aurachin C monooxygenase/isomerase)

The same reaction in each source database:
- MetaCyc RXN-17335: aurachin C + dioxygen + NAD(P)H + H+ => 4-hydroxy-2-methyl-3-oxo-4-farnesyl-3,4-dihydroquinoline-1-oxide + NAD(P)+ + H2O
- ModelSEED rxn42728: O2 + H+ + aurachin-C + NADH-P-OR-NOP = H2O + NAD-P-OR-NOP + 4-hydroxy-2-methyl-3-oxo-4-farnesyl-3,4-dihydroquinoline-1-oxide
